Relations of Homo sapiens FAM90A25P in Comparative Toxicogenomics Database, through Pathway Commons

FAM90A25P is affected by aristolochic acid A [PMID 33212167]; cadmium atom [PMID 24376830].